MNXR189259: Molybdopterin cytidine dinucleotide synthase

Reaction: Mo-molybdopterin cytosine dinucleotide + diphosphate = CTP + Mo-molybdopterin + H(+)
Mass and charge balanced.
Compounds:
- Mo-molybdopterin cytosine dinucleotide (MNXM1103700; chebi:71308), C19H22MoN8O16P2S2, charge -4, SMILES NC1=NC(=O)N([C@@H]2O[C@H](COP(=O)([O-])OP(=O)([O-])OC[C@H]3O[C@H]4NC5=C(N[C@H]4C4=C3S[Mo-](=O)(=O)([O-])S4)C(=O)NC(N)=N5)[C@@H](O)[C@H]2O)C=C1
- diphosphate (MNXM11; chebi:33019), HO7P2, charge -3, SMILES [H]OP(=O)([O-])OP(=O)([O-])[O-]
- CTP (MNXM1103718; chebi:37563), C9H12N3O14P3, charge -4, SMILES NC1=NC(=O)N([C@@H]2O[C@H](COP(=O)([O-])OP(=O)([O-])OP(=O)([O-])[O-])[C@@H](O)[C@H]2O)C=C1
- Mo-molybdopterin (MNXM1104368; chebi:71302), C10H10MoN5O9PS2, charge -4, SMILES NC1=NC2=C(N[C@H]3C4=C(S[Mo-](=O)(=O)([O-])S4)[C@@H](COP(=O)([O-])[O-])O[C@H]3N2)C(=O)N1
- H(+) (MNXM1; mnx:PROTON), H, charge 1, SMILES [H+]
EC numbers: 2.7.7.76 (molybdenum cofactor cytidylyltransferase); 2.7.7.77 (molybdenum cofactor guanylyltransferase)

The same reaction in each source database:
- BiGG MOCDS (Molybdopterin cytidine dinucleotide synthase): Molybdopterin cytosine dinucleotide + Diphosphate = CTP C9H12N3O14P3 + H+ + Molybdenum cofactor
- KEGG R11582 (CTP:molybdenum cofactor cytidylyltransferase): Molybdoenzyme molybdenum cofactor + CTP <=> Cytidylyl molybdenum cofactor + Diphosphate
- MetaCyc RXN0-6254: MoO2-molybdopterin cofactor + CTP + H+ => cytidylyl molybdenum cofactor (dioxo) + diphosphate
- Rhea 31335: Mo-molybdopterin + CTP + H(+) = Mo-molybdopterin cytosine dinucleotide + diphosphate
- SABIO-RK 15295: H+ + CTP + Mo-Molybdopterin = Diphosphate + Mo-molybdopterin cytosine dinucleotide
- SABIO-RK 15314: CTP + Mo-Molybdopterin = Diphosphate + Mo-molybdopterin cytosine dinucleotide
- ModelSEED rxn26361 (molybdenum cofactor cytidylyltransferase; CTP:molybdenum cofactor cytidylyltransferase; CTP:molybdopterin cytidylyltransferase; Mo-MPT cytidyltransferase; MoCo cytidylyltransferase; MocA; RXN0-6254.c): CTP + Molybdoenzyme molybdenum cofactor = PPi + Mast cell degranulating peptide
